MNXR159774: Sialidase, Plasma Membrane (Neu3)

Reaction: Ganglioside GM2 (homo sapiens) (MNXM1103862) + N-acetyl-beta-neuraminate (MNXM1106047) = GD2 (homo sapiens) (MNXM11646) + H2O (WATER)
Not balanced or not checked.
Compounds:
- Ganglioside GM2 (homo sapiens) (MNXM1103862; biggM:gm2_hs), C50H85N3O26*, charge -1, SMILES [*]C(=O)N[C@@H](CO[C@@H]1O[C@H](CO)[C@@H](O[C@@H]2O[C@H](CO)[C@H](O[C@@H]3O[C@H](CO)[C@H](O)[C@H](O)[C@H]3NC(C)=O)[C@H](O[C@]3(C(=O)[O-])C[C@H](O)[C@@H](NC(C)=O)[C@H]([C@H](O)[C@H](O)CO)O3)[C@H]2O)[C@H](O)[C@H]1O)[C@H](O)/C=C/CCCCCCCCCCCCC
- N-acetyl-beta-neuraminate (MNXM1106047; chebi:58705), C11H18NO9, charge -1, SMILES CC(=O)N[C@H]1[C@H]([C@H](O)[C@H](O)CO)O[C@](O)(C(=O)[O-])C[C@@H]1O
- GD2 (homo sapiens) (MNXM11646; biggM:gd2_hs), C61H101N4O34*, charge -2, SMILES [*]C(=O)N[C@@H](CO[C@@H]1O[C@H](CO)[C@@H](O[C@@H]2O[C@H](CO)[C@H](O[C@@H]3O[C@H](CO)[C@H](O)[C@H](O)[C@H]3NC(C)=O)[C@H](O[C@]3(C(=O)[O-])C[C@H](O)[C@@H](NC(C)=O)C([C@H](O)[C@@H](CO)O[C@]4(C(=O)[O-])C[C@H](O)[C@@H](NC(C)=O)C([C@H](O)[C@H](O)CO)O4)O3)[C@H]2O)[C@H](O)[C@H]1O)[C@H](O)/C=C/CCCCCCCCCCCCC
- H2O (WATER; mnx:WATER), H2O, charge 0, SMILES [H]O[H]

The same reaction in each source database:
- BiGG NEU37e (Sialidase, Plasma Membrane (Neu3)): N-Acetylneuraminate + Ganglioside GM2 (homo sapiens) = H2O H2O + GD2 (homo sapiens)
